phosphoacetylglucosamine mutase
Rhea reaction RHEA:23804

Enzyme classification: EC 5.4.2.3, phosphoacetylglucosamine mutase
Equation: N-acetyl-alpha-D-glucosamine 1-phosphate = N-acetyl-D-glucosamine 6-phosphate
Participants:
- N-acetyl-alpha-D-glucosamine 1-phosphate [N-acetyl-α-D-glucosamine 1-phosphate(2−)]: CHEBI:57776; formula C8H14NO9P, charge -2; SMILES CC(=O)N[C@H]1[C@@H](OP(=O)([O-])[O-])O[C@H](CO)[C@@H](O)[C@@H]1O
- N-acetyl-D-glucosamine 6-phosphate [N-acetyl-D-glucosamine 6-phosphate(2−)]: CHEBI:57513; formula C8H14NO9P, charge -2; SMILES CC(=O)N[C@H]1C(O)O[C@H](COP(=O)([O-])[O-])[C@@H](O)[C@@H]1O
Reaction SMILES (left to right): CC(=O)N[C@H]1[C@@H](OP(=O)([O-])[O-])O[C@H](CO)[C@@H](O)[C@@H]1O>>CC(=O)N[C@H]1C(O)O[C@H](COP(=O)([O-])[O-])[C@@H](O)[C@@H]1O
Status: approved, chemically balanced.
Gene Ontology function: GO:0004610 phosphoacetylglucosamine mutase activity
Cross-references: Reactome R-HSA-446185.3; MetaCyc PHOSACETYLGLUCOSAMINEMUT-RXN; KEGG R08193

Enzymes curated in Swiss-Prot (10 proteins, 9 organisms):
- Candida albicans (Yeast): AGM1, Phosphoacetylglucosamine mutase (Q9P4V2; experimental; PMID:11004509)
- Homo sapiens (Human): PGM3, Phosphoacetylglucosamine mutase (O95394; experimental; PMID:24589341, PMID:24698316, PMID:24931394)
- Saccharomyces cerevisiae (strain ATCC 204508 / S288c) (Baker's yeast): PCM1, Phosphoacetylglucosamine mutase (P38628; experimental; PMID:8174553)
- Sus scrofa (Pig): PGM3, Phosphoacetylglucosamine mutase (F1RQM2; experimental; PMID:468829, PMID:4996162)
- Arabidopsis thaliana (Mouse-ear cress): DRT101, Phosphoacetylglucosamine mutase (P57750)
- Encephalitozoon cuniculi (strain GB-M1) (Microsporidian parasite): PCM1, Probable phosphoacetylglucosamine mutase (Q8SSL7; by similarity)
- Mus musculus (Mouse): Pgm3, Phosphoacetylglucosamine mutase (Q9CYR6; by similarity)
- Oryza sativa subsp. japonica (Rice): Os07g0195400, Phosphoacetylglucosamine mutase (Q6ZDQ1)
- Schizosaccharomyces pombe (strain 972 / ATCC 24843) (Fission yeast): SPAC13C5.05c, Phosphoacetylglucosamine mutase 1 (Q09687; by similarity); SPAC1296.01c, Phosphoacetylglucosamine mutase 2 (Q09770; by similarity)

Literature: PMID:24931394, PMID:24589341, PMID:24698316, PMID:8174553, PMID:468829, PMID:11004509, PMID:4996162
